estragole
Rattus norvegicus, Comparative Toxicogenomics Database, MeSH C007633

Estragole results in increased phosphorylation of protein:
- Gsk3b, Mapk1, Mapk3, Mapk8, Mapk9, Ppp2ca, Src, Tp53 (PMID 29054680)

Estragole results in increased expression of protein:
- Ccnd1, Chek1, Rad51 (PMID 29054680)
- Pcna (PMID 22576464)

Estragole results in increased expression of mRNA:
- Ccna2, Ccnb1, Ccne1 (PMID 29054680)

Estragole results in increased expression of protein modified form:
- Casp3, H2ax (PMID 29054680)

Effects on cell and tissue processes:
- estragole results in increased activation of protein kinase B activity, in Liver (PMID 29054680)
- estragole results in increased cellular response to DNA damage stimulus, in Hepatocytes, Cells, Cultured (PMID 32853702)
- [estragole results in increased cellular response to DNA damage stimulus] which results in increased abundance of N(2)-(isoestragol-3'-yl)-2'-deoxyguanosine, in Hepatocytes, Cells, Cultured (PMID 32853702)
- estragole results in increased DNA modification, in Liver (PMID 29054680, 34269859)
- estragole results in increased positive regulation of apoptotic process, in Liver (PMID 29054680)
- estragole results in increased positive regulation of cell population proliferation, in Liver (PMID 29054680)
- estragole results in increased positive regulation of mitotic cell cycle, in Liver (PMID 29054680)
